Automatic matches of the figure's words to Homo sapiens gene names (unchecked): JAK2, SOCS3, STAT3

Caption: Leptin and leptin receptor activation pathway. Leptin activates cytokine signalling transduction by inducing Janus kinase (JAK2) pathways through leptin receptor. Activation of JAK2 initiates downstream signalling of suppressor of cytokine signalling 3 (SOCS3) and signal transducer and activator of transcription 3 (STAT3). Leptin binds to the leptin receptor results in autophosphorylation and activation of JAK2, which then leads to phosphorylation of tyrosine residues (pY-985 and pY-1138). Image modified from Karimi et al. [2011] ().
Paper: Prognostic biomarkers in renal cell carcinoma: is there a relationship with obesity?. Retnagowri Rajandram, et al. Transl Androl Urol. 2019 May;8(Suppl 2):S138-S146. PMC6559935, F1
Pathway figure: Leptin and leptin receptor activation pathway
